Type: small molecule
Organism: Homo sapiens

Targets:
[this small molecule] down-regulates Excitatory_synaptic_transmission (phenotype) (indirect). PMID 18790874

Regulator: chloride
Identifier: CHEBI:17996